Biosynthesis of bacterial lipoproteins
Lipoproteins of Bacterial Pathogens  . A. Kovacs-Simon, et al. Infect Immun. 2011 Feb;79(2):548-561. PMC3028857, F1

Biosynthesis of bacterial lipoproteins. (A to C) Two-step biosynthetic pathway in Gram-positive bacteria. (A to D) Three-step biosynthetic pathway in Gram-negative bacteria. (A) The precursor of lipoproteins is the preprolipoprotein, with an N-terminal signal peptide possessing a characteristic consensus sequence of the lipobox. (B) During lipoprotein maturation, the thiol group of the invariant cysteine in the lipobox is modified by a diacylglyceryl moiety by lipoprotein diacylglyceryl transferase (Lgt), which serves as a membrane anchor. (C) After lipidation, lipoprotein signal peptidase (Lsp) cleaves the signal peptide, leaving the cysteine as the new amino-terminal residue forming the mature lipoprotein in Gram-positive bacteria. (D) In Gram-negative and some Gram-positive bacteria, the mature lipoprotein has an additional amide-linked fatty acid at the N-terminal cysteine residue attached by lipoprotein N-acyl transferase (Lnt). Amino acid residues at position +2, +3, and +4 have a role in membrane localization of Gram-negative bacterial lipoproteins.
